Glycerophospholipid metabolism in Pseudomonas putida
Subsystem of Nogales2020 - Genome-scale metabolic network of Pseudomonas putida (iJN1462) (BioModels BIOMD0000001093), a genome-scale metabolic model of Pseudomonas putida. It holds 5 reactions and 5 genes.
The model assigns no subsystems; reactions are grouped by the KEGG pathway of their KEGG reaction, so a group may be only a fragment of its pathway.

- Sn-Glycero-3-phosphoethanolamine + H2O → Ethanolamine + Glycerol 3-phosphate + H+ in the cytosol. Glycerophosphodiester phosphodiesterase (Glycerophosphoethanolamine) (EC 3.1.4.46, 3.1.4.2), encoded by ugpQ [PP_2152].
- Ethanolamine → Acetaldehyde + Ammonium in the cytosol. Ethanolamine ammonia-lyase (EC 4.3.1.7), encoded by eutB [PP_0543] and eutC [PP_0542].
- Glycerol 3-phosphate + NADP+ ⇌ Dihydroxyacetone phosphate + H+ + NADPH in the cytosol. Glycerol-3-phosphate dehydrogenase (NADP) (EC 1.1.1.94), encoded by gpsA [PP_4169].
- Choline phosphate + H2O → Choline + Phosphate in the cytosol. Choline phosphate phosphatase (EC 3.1.3.75), encoded by pchP [PP_5130].
- Ethanolamine phosphate + H2O → Ethanolamine + Phosphate in the cytosol. Ethanolamine phosphate phosphatase (EC 3.1.3.75), encoded by pchP [PP_5130].